MNXR130888: xanthine oxidase

Reaction: 2-Amino-7,9-dihydropurin-8-one ribonucleoside + H2O2 = 2-Aminopurine ribonucleoside + O2 + H2O
Not balanced or not checked.
EC numbers: 1.17.3.2 (xanthine oxidase)

The same reaction in each source database:
- SABIO-RK 11891: H2O + O2 + 2-Aminopurine ribonucleoside = H2O2 + 2-Amino-7,9-dihydropurin-8-one ribonucleoside
